CbcW (cbcW, PA5377)

Organism: Pseudomonas aeruginosa PAO1
Location: Cytoplasmic Membrane
General function: choline transport, transport, glycine betaine catabolic process, amino-acid betaine transport, choline catabolic process, glycine betaine transport, choline catabolic process, glycine betaine transport, carnitine transmembrane transport
Specific function: amine transmembrane transporter activity, carnitine transmembrane transporter activity, sulfur compound transmembrane transporter activity

Gene Ontology:
Component: membrane; transmembrane transporter complex; ATP-binding cassette (ABC) transporter complex
Function: amine transmembrane transporter activity; carnitine transmembrane transporter activity; sulfur compound transmembrane transporter activity
Process: choline transport; transport; glycine betaine catabolic process; amino-acid betaine transport; choline catabolic process; glycine betaine transport; choline catabolic process; glycine betaine transport; carnitine transmembrane transport